Regulated operon: wprA
Organism: Bacillus subtilis 168
Source: DBTBS 4.1

Genes
Genes Synonyms Direction Genome position Function COG ID
wprA yisM + 1153789..1156473 COG1404O

Operon evidence: Northern blotting (2.7 kb transcript)
Reference: Serizawa M, et al. (2005), Genbank U58981

Promoters

Binding factor Regulation Location Absolute position Binding seq.(cis-element) Experimental evidence
YvrH Positive ND ND ND Serizawa M, et al. (2005): NB DB AR

Terminator

Terminator sequence Absolute position Position from stop codon Free energy [kcal/mol] Downstream of
TGAAAAGTAACCAAAAAGCGGTGCTCGATGCACCGCTTTTTTATTTGCGCC
                 >>>>>>>     <<<<<<<
1156481..1156499
8..26
-15.2
wprA
